MNXR203385: reaction in the MetaNetX namespace

Reaction: 2-amino-3-oxo-octadecane-1-sulfonate (MNXM1411908) + H(+) (MNXM1) + NADPH (MNXM738702) = 2-amino-3-hydroxy-octadecane-1-sulfonate (MNXM1411910) + NADP(+) (MNXM5)
Mass and charge balanced.

The same reaction in each source database:
- Rhea 81583: 2-amino-3-oxo-octadecane-1-sulfonate + NADPH + H(+) = 2-amino-3-hydroxy-octadecane-1-sulfonate + NADP(+)
